MAU2: pathway-derived functional interactions
Reactome functional interaction network. Organism: Homo sapiens.

- MAU2 is functionally linked, without direction, to [same complex, shared input] PDS5A, PDS5B, RAD21, SMC1A, SMC3, STAG1, STAG2, WAPL.
- MAU2 is functionally linked, without direction, to [same complex] NIPBL.